Gga2 (MGI:MGI:1921355)
GO-CAM causal activity model. Organism: Mus musculus.

Annotated activities:
- Gga2 has small GTPase binding [GO_REF:0000008]
Other statements:
- Gga2 (located in trans-Golgi network) [GO_REF:0000008]